# GntR family transcriptional regulator
KEGG ortholog K07978
Symbol: plmA

[Functional classification]
KEGG Orthology (KO) > Brite Hierarchies > Protein families: genetic information processing > Transcription factors
Transcription factors > Prokaryotic type > Helix-turn-helix > GntR family

[Genes in model organisms]
Synechocystis sp. PCC 6803: sll1961

[Cross-references]
COG: COG1725

[References]
Lee MH et al. PlmA, a new member of the GntR family, has plasmid maintenance functions in Anabaena sp. strain PCC 7120. J Bacteriol 185:4315-25 (2003) PMID:12867439
